S-adenosylmethioninamine biosynthesis in Thermotoga sp. (strain RQ2)

Class: Amine and polyamine biosynthesis

Sub-pathway: S-adenosylmethioninamine from S-adenosyl-L-methionine
Step 1 of 1: S-adenosylmethionine decarboxylase proenzyme, gene speH (TRQ2_0274), UniProt B1L8F1, EC 4.1.1.50
  S-adenosyl-L-methionine + H(+) = S-adenosyl 3-(methylsulfanyl)propylamine + CO2 [RHEA:15981]
  Cofactors: pyruvate
  Function: Catalyzes the decarboxylation of S-adenosylmethionine to S-adenosylmethioninamine (dcAdoMet), the propylamine donor required for the synthesis of the polyamines spermine and spermidine from the diamine putrescine.
  Evidence for the pathway: by sequence model
